One subsystem of Dias2019 - GSM model of S. pneumoniae R6 (BioModels BIOMD0000001090), a genome-scale metabolic model of Streptococcus pneumoniae R6: 15 reactions and 6 genes.

1. Chorismate+L-Glutamine=>4-Amino-4-deoxychorismate+L-Glutamate, EC 2.6.1.85
   Chorismate + L-Glutamine → 4-Amino-4-deoxychorismate + L-Glutamate  (cytoplasmic)
   Genes: pabB [spr0582]
   KEGG R01716

2. ATP+Dihydropteroate+L-Glutamate=>ADP+Orthophosphate+Dihydrofolate, EC 6.3.2.12, 6.3.2.17
   ATP + Dihydropteroate + L-Glutamate → Orthophosphate + Dihydrofolate + ADP  (cytoplasmic)
   Genes: folC [spr0178]
   KEGG R02237

3. Dihydrofolate+NADPH+H+=>Tetrahydrofolate+NADP+, EC 1.5.1.3
   H+ + Dihydrofolate + NADPH → Tetrahydrofolate + NADP+  (cytoplasmic)
   Genes: dfr [spr1429]
   KEGG R00939

4. Dihydrofolate+NADH+H+=>Tetrahydrofolate+NAD+, EC 1.5.1.3
   NADH + H+ + Dihydrofolate → Tetrahydrofolate + NAD+  (cytoplasmic)
   Genes: dfr [spr1429]
   KEGG R00936

5. 4-Amino-4-deoxychorismate=>4-Aminobenzoate+Pyruvate, EC 4.1.3.38
   4-Amino-4-deoxychorismate → Pyruvate + 4-Aminobenzoate  (cytoplasmic)
   Genes: pabB [spr0582]
   KEGG R05553

6. 2-Amino-4-hydroxy-6-hydroxymethyl-7,8-dihydropteridine+4-Aminobenzoate=>Dihydropteroate+H2O, EC 2.5.1.15
   2-Amino-4-hydroxy-6-hydroxymethyl-7,8-dihydropteridine + 4-Aminobenzoate → H2O + Dihydropteroate  (cytoplasmic)
   Genes: sulA [spr0266]
   KEGG R03066

7. 2-Amino-7,8-dihydro-4-hydroxy-6-(diphosphooxymethyl)pteridine+4-Aminobenzoate=>Diphosphate+Dihydropteroate, EC 2.5.1.15
   2-Amino-7,8-dihydro-4-hydroxy-6-(diphosphooxymethyl)pteridine + 4-Aminobenzoate → Dihydropteroate + Diphosphate  (cytoplasmic)
   Genes: sulA [spr0266]
   KEGG R03067

8. 7,8-Dihydroneopterin3'-triphosphate+H2O<=>2,5-Diamino-6-(5'-triphosphoryl-3',4'-trihydroxy-2'-oxopentyl)-amino-4-oxopyrimidine, EC 3.5.4.16
   H2O + 7,8-Dihydroneopterin 3'-triphosphate ⇌ 2,5-Diamino-6-(5'-triphosphoryl-3',4'-trihydroxy-2'-oxopentyl)-amino-4-oxopyrimidine  (cytoplasmic)
   Genes: folE [spr0268]
   KEGG R04639

9. GTP+H2O=>Formamidopyrimidinenucleosidetriphosphate, EC 3.5.4.16
   H2O + GTP → Formamidopyrimidine nucleoside triphosphate  (cytoplasmic)
   Genes: folE [spr0268]
   KEGG R00428

10. Formamidopyrimidinenucleosidetriphosphate+H2O=>2,5-Diaminopyrimidinenucleosidetriphosphate+Formate, EC 3.5.4.16
   H2O + Formamidopyrimidine nucleoside triphosphate → Formate + 2,5-Diaminopyrimidine nucleoside triphosphate  (cytoplasmic)
   Genes: folE [spr0268]
   KEGG R05046

11. 2,5-Diaminopyrimidinenucleosidetriphosphate=>2,5-Diamino-6-(5'-triphosphoryl-3',4'-trihydroxy-2'-oxopentyl)-amino-4-oxopyrimidine, EC 3.5.4.16
   2,5-Diaminopyrimidine nucleoside triphosphate → 2,5-Diamino-6-(5'-triphosphoryl-3',4'-trihydroxy-2'-oxopentyl)-amino-4-oxopyrimidine  (cytoplasmic)
   Genes: folE [spr0268]
   KEGG R05048

12. Folate+2NADH+2H+=>Tetrahydrofolate+2NAD+, EC 1.5.1.3
   2 NADH + Folate + 2 H+ → Tetrahydrofolate + 2 NAD+  (cytoplasmic)
   Genes: dfr [spr1429]
   KEGG R00937

13. 7,8-Dihydroneopterin3'-triphosphate+3H2O=>2-Amino-4-hydroxy-6-(D-erythro-1,2,3-trihydroxypropyl)-7,8-dihydropteridine+3Orthophosphate, EC 3.1.3.1
   3 H2O + 7,8-Dihydroneopterin 3'-triphosphate → 2-Amino-4-hydroxy-6-(D-erythro-1,2,3-trihydroxypropyl)-7,8-dihydropteridine + 3 Orthophosphate  (cytoplasmic)
   KEGG R04620

14. 2-Amino-4-hydroxy-6-(D-erythro-1,2,3-trihydroxypropyl)-7,8-dihydropteridine=>Glycolaldehyde+2-Amino-4-hydroxy-6-hydroxymethyl-7,8-dihydropteridine, EC 4.1.2.25
   2-Amino-4-hydroxy-6-(D-erythro-1,2,3-trihydroxypropyl)-7,8-dihydropteridine → 2-Amino-4-hydroxy-6-hydroxymethyl-7,8-dihydropteridine + Glycolaldehyde  (cytoplasmic)
   Genes: sulD [spr0269]
   KEGG R03504

15. ATP+2-Amino-4-hydroxy-6-hydroxymethyl-7,8-dihydropteridine=>AMP+2-Amino-7,8-dihydro-4-hydroxy-6-(diphosphooxymethyl)pteridine, EC 2.7.6.3
   2-Amino-4-hydroxy-6-hydroxymethyl-7,8-dihydropteridine + ATP → AMP + 2-Amino-7,8-dihydro-4-hydroxy-6-(diphosphooxymethyl)pteridine  (cytoplasmic)
   Genes: sulD [spr0269]
   KEGG R03503

Genes: sulD, pabB, folE, dfr, sulA, folC

Subsystem: Folate biosynthesis